MYEF2: innate immunity interactions
Curated in InnateDB. Organism: Homo sapiens.

- BMI1 interacts with MYEF2 (physical association). coimmunoprecipitation, epithelial cell, prostate gland, PMID 24457600; affinity chromatography technology, PMID 24457600
- RNF2 interacts with MYEF2 (physical association). anti bait coimmunoprecipitation, epithelial cell, prostate gland, PMID 24457600; affinity chromatography technology, PMID 24457600